CNOT3 (CCR4-NOT transcription complex, subunit 3)
Signalling relations curated in SPIKE. Organism: Homo sapiens.

Interacts with: CNOT8 (IP) [PMID 16189514, 16778766]; TOB1 [PMID 18377426]; CNOT1 (IP) [PMID 16778766]; CNOT2 (IP) [PMID 16189514]; CCR4 (IP) [PMID 17452450]